A KEGG ortholog group

## Functional classification
- KEGG Orthology (KO) > Brite Hierarchies > Protein families: genetic information processing > Transcription factors
- Transcription factors > Prokaryotic type > Helix-turn-helix > LysR family

This ortholog is LysR family transcriptional regulator, transcriptional activator for dmlA.
KEGG ortholog K16135
Symbol: dmlR

## Genes in model organisms
- Escherichia coli K-12 MG1655: dmlR

## Cross-references
- COG: COG0583

## References
- Lukas H et al. Regulation of aerobic and anaerobic D-malate metabolism of Escherichia coli by the LysR-type regulator DmlR (YeaT). J Bacteriol 192:2503-11 (2010) PMID:20233924
